Relations of Homo sapiens LINC01474 in Comparative Toxicogenomics Database, through Pathway Commons

LINC01474 is affected by N-Nitrosopyrrolidine [PMID 32234424]; benzo[a]pyrene [PMID 32234424]; propofol [PMID 35238236]; sodium arsenite [PMID 29301061].